OptFlux repository model iCyn731: pyruvate fermentation to hexanol (engineered)
Organism: an organism that the file does not name
1 reaction and 1 gene.
The model file names no subsystems; reactions are grouped by the subsystem or pathway that their identifiers have in BiGG, VMH, KEGG or MetaCyc, so a group may be only a fragment of its pathway.

1. acyl-CoA dehydrogenase (hexanoyl-CoA), EC 1.3.99.3
   NADH + H+ + (2E)-Hexenoyl-CoA → NAD + Hexanoyl-CoA  (cytosol)
   Genes: Cyan7425_1173